Organism: Homo sapiens
Source: OmniPath curated transcription factor targets

Targets, with the resources that list them (2):
- INS (insulin): CollecTRI, DoRothEA, ExTRI, KEGG, NTNU.Curated, Pavlidis2021, TRRUST; PMID 12368292, 12917329, 14680841, 14765989, 14973194, 15650027, 15664997, 15664999 and 43 more
- PC (pyruvate carboxylase): CollecTRI, DoRothEA, ExTRI, SIGNOR, TRRUST; PMID 17149590

Transcription factor: MAFA (MAF bZIP transcription factor A)
